Caption: Schematic representation of the functions proposed for cell fusion proteins. The transcription factor PP-1 is a target for phosphorylation by MAK-2. PP-1, along with the other transcription factors identified (ADV-1, ADA-3, SNF5, and the dimeric RCO-1/RCM-1), is proposed to reside in the nucleus (N) and to direct the transcription of the cell fusion genes. HAM-5 is proposed to function in directing MAK-2 into the nucleus, where it phosphorylates PP-1 and perhaps some of the other transcription factors. In addition to regulating transcriptional activity, the two MAP kinase signaling pathways (NRC-1/MEK-2/MAK-2 and MIK-1/MEK-1/MAK-1) also regulate CAT formation and growth by controlling vesicular trafficking to and from the hyphal tip. The two MAP kinase pathways are activated by cell-to-cell signaling, and the plasma membrane-associated HAM-6, HAM-7, and HAM-8 proteins might function as receptors for the signaling factor(s) or might be directly involved in fusion between the plasma membranes. As part of the cell-to-cell signaling process, the HAM-1/SO protein and the RAC-1/NRC-1/MEK-2/MAK-2 complex transiently associate with the plasma membrane in an oscillatory “ping pong” manner. The PP2A phosphatase might function in dephosphorylating the MAP kinase pathway proteins. The HAM-2/HAM-3/MOB3 complex is located on an intracellular vesicle (V) and is proposed to regulate vesicular trafficking to the hyphal tip. We propose that the HAM-2/HAM-3/MOB3 complex could receive input from the MAP kinase pathways and that the HAM-9 protein could function to connect the HAM-2/HAM-3/MOB3 complex to the MAP kinase pathways. AMPH-1 is proposed to play roles in mediating the formation of endosomes and to be necessary to maintain a balance between exocytosis and endocytosis of vesicles during CAT growth. The HAM-10 protein may function in regulating the movement of vesicles at the hyphal tip. The PKR1 protein is found in the ER and is necessary for efficient vesicular trafficking in the secretory pathway.
Paper: Identification and Characterization of Genes Required for Cell-to-Cell Fusion in Neurospora crassa  . Ci Fu, et al. Eukaryot Cell. 2011 Aug;10(8):1100-1109. PMC3165452, F6
Pathway figure: Schematic representation of the functions proposed for cell fusion proteins
